# BGT1
Class: transporter
Family: GABA transporter subfamily
Genes: human SLC6A12; mouse Slc6a12; rat Slc6a12

Ligands:
- (R)-EF-1520 (inhibitor, inhibition, selective; pIC50 3.7-4.7; human)
- (R/S) EF-1500 (inhibitor, inhibition, selective; pIC50 4.9; human)
- (S)-EF-1520 (inhibitor, inhibition, selective; pIC50 3.6-4.5; human)
- LU32-176B (inhibitor, inhibition, selective; pIC50 4.0; mouse; PMID 15550575)
- NNC052090 (inhibitor, inhibition, selective; pKi 5.9; mouse; PMID 9134205)